# MPO-ANCA
Type: complex
Organism: Homo sapiens
Identifier: SIGNOR-C474
Members: 

Targets:
- MPO-ANCA (complex) up-regulates Neutrophil_activation (phenotype) (indirect). PMID 2161532
- MPO-ANCA (complex) up-regulates ROS (stimulus) (indirect). PMID 2161532
- MPO-ANCA (complex) up-regulates superoxide (small molecule) (indirect). PMID 15972951
- MPO-ANCA (complex) increases the expression of thiocyanate (small molecule) by oxidation. PMID 9922160